# Rifampin (USP)
KEGG drug D00211
Also called: Rifampicin (JP19/INN); Rifadin (TN); Rimactane (TN)

## Properties
* Formula: C43H58N4O12
* Exact mass: 822.4051
* Mol weight: 822.94

## Efficacy
* Antibacterial, RNA polymerase inhibitor

## Diseases
* Tuberculosis

## Targets
* DNA-directed RNA polymerase subunit beta

## Pathways of the targets
* RNA polymerase (ko03020)

## Interactions
* CYP induction: CYP3A4
* Transporter induction: ABCB1
* Transporter inhibition: SLCO1B1, SLCO1B3
* Enzyme induction: UGT

## Class
* Antibacterial
* DG01966  Antitubercular
* DG01598  Rifamycin antibiotic
* Metabolizing enzyme inducer
* DG02853  CYP3A/CYP3A4 inducer
* DG01635  CYP3A4 inducer
* DG03195  UGT inducer
* Transporter inhibitor
* DG02865  SLCO1B1 inhibitor
* DG02907  SLCO1B3 inhibitor
* Transporter inducer
* DG01893  ABCB1 inducer

## Classification
* Anatomical Therapeutic Chemical (ATC) classification > J ANTIINFECTIVES FOR SYSTEMIC USE > J04 ANTIMYCOBACTERIALS > J04A DRUGS FOR TREATMENT OF TUBERCULOSIS > J04AB Antibiotics > J04AB02 Rifampicin
* USP drug classification > Antimycobacterials > Antituberculars > Rifampin
* Therapeutic category of drugs in Japan > 6  Agents against pathologic organisms and parasites > 61  Antibiotics > 616  Acting mainly on acid-fast bacteria > 6164  Rifampicins
* Drug groups > Antibacterial > DG01966  Antitubercular > DG01598  Rifamycin antibiotic > DG00639  Rifampicin
* Drug groups > Metabolizing enzyme inducer > DG02853  CYP3A/CYP3A4 inducer > DG01635  CYP3A4 inducer > DG00639  Rifampicin
* Drug groups > Metabolizing enzyme inducer > DG03195  UGT inducer > DG00639  Rifampicin
* Drug groups > Transporter inhibitor > DG02865  SLCO1B1 inhibitor > DG00639  Rifampicin
* Drug groups > Transporter inhibitor > DG02907  SLCO1B3 inhibitor > DG00639  Rifampicin
* Drug groups > Transporter inducer > DG01893  ABCB1 inducer > DG00639  Rifampicin
* Antimicrobials > Antibacterials > Nucleic acid synthesis inhibitor > Rifamycin
* Drugs listed in the Japanese Pharmacopoeia > Chemicals
* Drug metabolizing enzymes and transporters [br08309.html] > Drug metabolizing enzymes
* Drug metabolizing enzymes and transporters [br08309.html] > Drug transporters

## Comment
* Semisynthetic analog of Rifamycin
* Same as: C06688
* Therapeutic category: 6164
* ATC code: J04AB02
* Chemical structure group: DG00639
* Product (DG00639): D00211<JP/US>

## Cross-references
* CAS: 13292-46-1
* PubChem: 7847278
* ChEBI: 28077
* PDB-CCD: RFP[PDBj]
* LigandBox: D00211
* J-GLOBAL: J2.736G
